Complex: Kinesin I motor complex, klc-1 variant
Organism: Caenorhabditis elegans
Complex Portal accession: CPX-1416
Also called: Kinesin I complex

Probable motor complex that is involved in the trafficking of organelles and cellular components along microtubules. The complex is recruited to the nuclear envelope to regulate nuclear migrations in hypodermal precursor cells. Its role in nuclear trafficking is through interactions with the nuclear migration protein unc-83. klc-1 interacts with unc-83 within the unc-83-unc-84 LINC complex (CPX-1385) and this recruits the motor complex to nuclear envelope where it is involved in the regulation of nuclear migrations in hypodermal precursor cells. The complex plays a role in the localization and transport of components of synaptic vesicles through interactions with the cargo adaptor protein unc-16. The complex is a component of a larger assembly that associates with microtubules through kinesin.

Properties: The C-terminals of klc-1 and unc-116 probably interact to form of a coiled coil (stalk).

Gene Ontology: nuclear migration along microtubule (GO:0030473); kinesin I complex (GO:0016938); protein localization (GO:0008104); microtubule binding (GO:0008017)

Components:
klc-1 (UniProt H9G2T2)
unc-116 (Kinesin heavy chain, UniProt P34540)

Evidence: biological system reconstruction evidence based on paralogy evidence used in manual assertion (ECO:0005546)